Reaction catalysed:
- 3-carboxy-2,5-dihydro-5-oxofuran-2-acetate = 3-carboxy-cis,cis-muconate
Rhea reactions: 3-carboxy-2,5-dihydro-5-oxofuran-2-acetate = 3-carboxy-cis,cis-muconate (RHEA:14977)
Pathways recorded on its proteins:
- Aromatic compound metabolism; beta-ketoadipate pathway; 3-carboxy-cis,cis-muconate from 3-carboxy-2,5-dihydro-5-oxofuran-2-acetate (1)

Swiss-Prot proteins (1 in 1 organisms):
- Neurospora crassa (strain ATCC 24698 / 74-OR23-1A / CBS 708.71 / DSM 1257 / FGSC 987): NCU04071 (P38677)

This is EC 5.5.1.5, carboxy-cis,cis-muconate cyclase.
Other names: 3-carboxy-cis,cis-muconate lactonizing enzyme; 3-carboxymuconate cyclase
Class: Isomerases (EC 5.-.-.-) > Intramolecular lyases (EC 5.5.-.-) > Intramolecular lyases (EC 5.5.1.-)
